MNXR205085: reaction in the MetaNetX namespace

Reaction: heptadecanoyl-CoA (MNXM1104779) + sn-glycerol 3-phosphate (MNXM66) = 1-Heptadecanoyl-Glycero-3-Phosphate (MNXM1560512) + CoA (MNXM727276)
Mass and charge balanced.

The same reaction in each source database:
- VMH HMR_0496: heptadecanoyl coa + Glycerol 3-phosphate => Coenzyme A + 1-Heptadecanoyl-Glycero-3-Phosphate
